Text mining of the figure suggests these Homo sapiens genes: CD83, CD151, CD38, MSC, LIF, LIFR, GRB2, STAT3, GATA3, IL6, IL6R, TWIST1

Caption: Model proposing a pathway in which heterogeneous CD151+/CD38+ and CD133+/CD83+ CSC subtypes undergo STAT3/pY705-elicited EMT and STAT3/pS727-elicited MET, respectively, to achieve metastatic colonization in a manner regulated by MSCs.
Paper: STAT3 phosphorylation at Ser727 and Tyr705 differentially regulates the EMT–MET switch and cancer metastasis. Wei-Hsin Lin, et al. Oncogene. 2021;40(4):791-805. PMC7843420, Fig. 8
Pathway figure: STAT3 phosphorylation at Ser727 and Tyr705 differentially regulates the EMT–MET switch and cancer metastasis
